Peptidoglycan biosynthesis in Actinomadura sp. (strain R39)

Class: Cell wall biogenesis

Member: D-alanyl-D-alanine carboxypeptidase, gene dac, UniProt P39045, EC 3.4.16.4
  Preferential cleavage: (Ac)2-L-Lys-D-Ala-|-D-Ala. Also transpeptidation of peptidyl-alanyl moieties that are N-acyl substituents of D-alanine.
  Regulation: Inhibited by benzylpenicillin, cephaloridine, ampicillin and cetiofur.
  Location: Secreted
